Organism: Homo sapiens

Regulation collected from pathway and interaction resources:
KLF2 (Krueppel-like factor 2) induces transcription of [this gene product] [TransmiR; PMID 24855060, 25031325]
MYC (Myc proto-oncogene protein) represses transcription of [this gene product] [TransmiR; PMID 19219026, 26771806]
RELA (Transcription factor p65) induces transcription of [this gene product] [TransmiR; PMID 20144951, 26687158]
TP53 (Cellular tumor antigen p53) induces transcription of [this gene product] [TransmiR; PMID 24256616, 27216701]
DNMT1 (DNA (cytosine-5)-methyltransferase 1) represses transcription of [this gene product] [TransmiR; PMID 28077801]
E2F1 (Transcription factor E2F1) represses transcription of [this gene product] [TransmiR; PMID 26041881]
ESR2 (Estrogen receptor beta) induces transcription of [this gene product] [TransmiR; PMID 22231442]
HIF1A (Hypoxia-inducible factor 1-alpha) induces transcription of [this gene product] [TransmiR; PMID 25129238]
JUN (Transcription factor Jun) represses transcription of [this gene product] [TransmiR; PMID 23580553]
KMT2A (Histone-lysine N-methyltransferase 2A) induces transcription of [this gene product] [TransmiR; PMID 24824656]
MEN1 (Menin) induces transcription of [this gene product] [TransmiR; PMID 24824656]
NFKB1 (Nuclear factor NF-kappa-B p105 subunit) represses transcription of [this gene product] [TransmiR; PMID 22660635]
SP1 (Transcription factor Sp1) represses transcription of [this gene product] [TransmiR; PMID 26771806]
STAT3 (Signal transducer and activator of transcription 3) induces transcription of [this gene product] [TransmiR; PMID 24341525]

Target: hsa-miR-23b-5p
Identifier: MIMAT0004587